(S)-5-fluorowillardiine
Type: synthetic organic

Targets:
1. GluA1 [GRIA1] (agonist, full agonist, non-selective; human)
2. GluA2 [GRIA2] (agonist, full agonist, non-selective; human)
3. GluA3 [GRIA3] (agonist, full agonist, non-selective; human)
4. GluA4 [GRIA4] (agonist, full agonist, non-selective; human)